Reaction: Acetyl-CoA + 4-Aminobenzoate <-> Coenzyme A + N-Acetyl-4-aminobenzoate (SABIO-RK)

Escherichia coli: N-hydroxyarylamine O-acetyltransferase (EC 2.3.1.118).
  Acetyl-CoA + 4-Aminobenzoate => N-Acetyl-4-aminobenzoate + Coenzyme A; rate law Ping Pong Bi Bi; recombinant; pH 7.4, 37 °C; concentration(Acetyl-CoA) 0.0005 M, Km(4-Aminobenzoate) 0.00036 M, concentration(4-Aminobenzoate) 0 to 0.002 M, Vmax 1e-06 mol s^-1 g^-1, Vmax/Km(4-Aminobenzoate) 0.002667 l g^-1 s^-1